Reaction: 2 diphosphate (MNXM11) + Aspulvinone H (MNXM1369545) = 2 dimethylallyl diphosphate (MNXM132) + Aspulvinone E (MNXM1369543)
Mass and charge balanced.
Compounds:
- diphosphate (MNXM11; chebi:33019), HO7P2, charge -3, SMILES [H]OP(=O)([O-])OP(=O)([O-])[O-]
- Aspulvinone H (MNXM1369545; seedM:cpd01373), C27H28O5, charge 0, SMILES CC(C)=CCC1=CC(C=C2OC(=O)C(C3=CC=C(O)C(CC=C(C)C)=C3)C2=O)=CC=C1O
- dimethylallyl diphosphate (MNXM132; chebi:57623), C5H9O7P2, charge -3, SMILES CC(C)=CCOP(=O)([O-])OP(=O)([O-])[O-]
- Aspulvinone E (MNXM1369543; seedM:cpd01371), C17H12O5, charge 0, SMILES O=C1OC(=CC2=CC=C(O)C=C2)C(=O)C1C1=CC=C(O)C=C1

The same reaction in each source database:
- ModelSEED: 2 DMAPP + Aspulvinone E = 2 PPi + 2 H+ + Aspulvinone H

Names: Dimethylallyl-diphosphate:aspulvinone-E dimethylallyltransferase; R03799; aspulvinone dimethylallyltransferase; dimethylallyl pyrophosphate:aspulvinone dimethylallyltransferase; dimethylallyl-diphosphate:aspulvinone-E dimethylallyltransferase
EC numbers: 2.5.1.35 (aspulvinone dimethylallyltransferase)
Source identifiers: ModelSEED rxn02693
MetaNetX MNXR195736
